Cbr4 (MGI:MGI:2384567)
GO-CAM causal activity model. Organism: Mus musculus.

Other statements:
- Cbr4 (located in mitochondrion) [high throughput direct assay: PMID 18614015]